# Targets of SRL3

Organism: Saccharomyces cerevisiae S288C
Source: Saccharomyces Genome Database

Targets (2):
- RNR1 (YER070W), ribonucleotide-diphosphate reductase subunit RNR1: chromatin immunoprecipitation-qPCR, mitotic cell cycle
- CLN2 (YPL256C), cyclin CLN2: chromatin immunoprecipitation-qPCR, mitotic cell cycle

Regulator gene: YKR091W, DNA-binding protein SRL3
